MNXR200614: reaction in the MetaNetX namespace

Reaction: ADP-L-glycero-beta-D-manno-heptose (MNXM1108522) + alpha-Hep-(1->5)-tetra-acylated lipid A (H. pylori) (MNXM1560170) = alpha-Hep-(1->3)-alpha-Hep-(1->5)-tetra-acylated lipid A (H. pylori) (MNXM1560171) + H(+) (MNXM1) + ADP (MNXM40333)
Mass and charge balanced.
Compounds:
- ADP-L-glycero-beta-D-manno-heptose (MNXM1108522; chebi:61506), C17H25N5O16P2, charge -2, SMILES NC1=C2N=CN([C@@H]3O[C@H](COP(=O)([O-])OP(=O)([O-])O[C@@H]4O[C@H]([C@@H](O)CO)[C@@H](O)[C@H](O)[C@@H]4O)[C@@H](O)[C@H]3O)C2=NC=N1
- alpha-Hep-(1->5)-tetra-acylated lipid A (H. pylori) (MNXM1560170; metacycM:CPD2DNV-14), C97H181N3O32P, charge -1, SMILES CCCCCCCCCCCCCCCCCC(=O)O[C@H](CCCCCCCCCCCCC)CC(=O)N[C@H]1[C@H](OC[C@H]2O[C@H](OP(=O)([O-])OCC[NH3+])[C@H](NC(=O)C[C@H](O)CCCCCCCCCCCCCCC)[C@@H](OC(=O)C[C@H](O)CCCCCCCCCCCCC)[C@@H]2O)O[C@H](CO[C@]2(C(=O)[O-])C[C@@H](O)[C@@H](O[C@H]3O[C@H]([C@@H](O)CO)[C@@H](O)[C@H](O)[C@@H]3O)[C@@H]([C@H](O)CO)O2)[C@@H](O)[C@@H]1O
- alpha-Hep-(1->3)-alpha-Hep-(1->5)-tetra-acylated lipid A (H. pylori) (MNXM1560171; metacycM:CPD2DNV-15), C104H193N3O38P, charge -1, SMILES CCCCCCCCCCCCCCCCCC(=O)O[C@H](CCCCCCCCCCCCC)CC(=O)N[C@H]1[C@H](OC[C@H]2O[C@H](OP(=O)([O-])OCC[NH3+])[C@H](NC(=O)C[C@H](O)CCCCCCCCCCCCCCC)[C@@H](OC(=O)C[C@H](O)CCCCCCCCCCCCC)[C@@H]2O)O[C@H](CO[C@]2(C(=O)[O-])C[C@@H](O)[C@@H](O[C@H]3O[C@H]([C@@H](O)CO)[C@@H](O)[C@H](O[C@H]4O[C@H]([C@H](O)CO)[C@@H](O)[C@H](O)[C@@H]4O)[C@@H]3O)[C@@H]([C@H](O)CO)O2)[C@@H](O)[C@@H]1O
- H(+) (MNXM1; mnx:PROTON), H, charge 1, SMILES [H+]
- ADP (MNXM40333; chebi:456216), C10H12N5O10P2, charge -3, SMILES NC1=NC=NC2=C1N=CN2[C@@H]1O[C@H](COP(=O)([O-])OP(=O)([O-])[O-])[C@@H](O)[C@H]1O
EC numbers: 2.4.99

The same reaction in each source database:
- MetaCyc RXN2DNV-14: ADP-L-glycero-beta-D-manno-heptose + alpha-Hep-(1->5)-tetra-acylated lipid A (H. pylori) => alpha-Hep-(1->3)-alpha-Hep-(1->5)-tetra-acylated lipid A (H. pylori) + ADP + H+
